MNXR132064: mannan endo-1,4-beta-mannosidase

Reaction: aldehydo-D-mannose = beta-D-Manp-(1->4)-beta-D-Manp-(1->4)-beta-D-Manp-(1->4)-beta-D-Manp-(1->4)-beta-D-Manp-(1->4)-D-Manp + H2O
Not balanced or not checked.
Compounds:
- aldehydo-D-mannose (MNXM1105806; chebi:37675), C6H12O6, charge 0, SMILES O=C[C@@H](O)[C@@H](O)[C@H](O)[C@H](O)CO
- beta-D-Manp-(1->4)-beta-D-Manp-(1->4)-beta-D-Manp-(1->4)-beta-D-Manp-(1->4)-beta-D-Manp-(1->4)-D-Manp (MNXM168292; chebi:149398), C36H62O31, charge 0, SMILES OC[C@H]1O[C@@H](O[C@H]2[C@H](O)[C@H](O)[C@H](O[C@H]3[C@H](O)[C@H](O)[C@H](O[C@H]4[C@H](O)[C@H](O)[C@H](O[C@H]5[C@H](O)[C@H](O)[C@H](O[C@H]6[C@H](O)[C@H](O)C(O)O[C@@H]6CO)O[C@@H]5CO)O[C@@H]4CO)O[C@@H]3CO)O[C@@H]2CO)[C@@H](O)[C@@H](O)[C@@H]1O
- H2O (WATER; mnx:WATER), H2O, charge 0, SMILES [H]O[H]
EC numbers: 3.2.1.78 (mannan endo-1,4-beta-mannosidase)

The same reaction in each source database:
- SABIO-RK 13477: H2O + Mannohexaose = hydrolyzed Mannohexaose
